MNXR188028: reaction in the MetaNetX namespace

Reaction: adenosylcob(III)inamide + NTP = adenosylcob(III)inamide phosphate + NDP
Not balanced or not checked.
Compounds:
- adenosylcob(III)inamide (MNXM1103715; chebi:2480), C58H84CoN16O11, charge 1, SMILES CC1=C2N3[C@H]([C@H](CC(N)=O)[C@@]2(C)CCC(=O)NC[C@@H](C)O)[C@]2(C)[N+]4=C(C(C)=C5[N+]6=C(C=C7[N+](=C1[C@@H](CCC(N)=O)C7(C)C)[Co-2]364C[C@H]1O[C@@H](N3C=NC4=C3N=CN=C4N)[C@H](O)[C@@H]1O)[C@@H](CCC(N)=O)[C@]5(C)CC(N)=O)[C@@H](CCC(N)=O)[C@]2(C)CC(N)=O
- NTP (MNXM729018; seedM:cpd00173), C5H9O13P3*, charge -3, SMILES [*][C@@H]1O[C@H](COP(=O)([O-])OP(=O)([O-])OP(=O)([O-])O)[C@@H](O)[C@H]1O
- adenosylcob(III)inamide phosphate (MNXM1104880; chebi:58502), C58H83CoN16O14P, charge -1, SMILES CC1=C2N3[C@H]([C@H](CC(N)=O)[C@@]2(C)CCC(=O)NC[C@@H](C)OP(=O)([O-])[O-])[C@]2(C)[N+]4=C(C(C)=C5[N+]6=C(C=C7[N+](=C1[C@@H](CCC(N)=O)C7(C)C)[Co-2]364C[C@H]1O[C@@H](N3C=NC4=C3N=CN=C4N)[C@H](O)[C@@H]1O)[C@@H](CCC(N)=O)[C@]5(C)CC(N)=O)[C@@H](CCC(N)=O)[C@]2(C)CC(N)=O
- NDP (MNXM735704; seedM:cpd00354), C5H9O10P2*, charge -2, SMILES [*][C@@H]1O[C@H](COP(=O)([O-])OP(=O)([O-])O)[C@@H](O)[C@H]1O

The same reaction in each source database:
- ModelSEED rxn48476: NTP + Adenosyl cobinamide = H+ + NDP + Adenosyl cobinamide phosphate
